Possible Homo sapiens genes, matched automatically to the figure's text: VEGFA, VEGFB, VEGFC, VEGFD, PGF, ERBB2, EGFR, MAP2K7, MAP2K1, MAP2K2, ATP8A2

Caption: A: The EGFR-dependent signaling pathway. The receptor-specific ligand binds to the extracellular domain of the single-chain EGFR or EGFR-related receptors such as HER2. Then, the ligand-bound EGFR forms activated homodimers or heterodimers leading to ATP-dependent phosphorylation of specific tyrosine residues on the in-tracellular domain. This phosphorylation triggers downstream signaling to the cytoplasm and then nucleus. The two major pathways activated by EGFR are (1) the RAS-RAF-MEK-MAPK pathway that regulates gene transcription, cell-cycle progression from the G1 to the S phase, and cell proliferation, and (2) the PI3K-Akt pathway that activates a cascade of anti-apoptotic and prosurvival signals. B: Monoclonal antibodies bind to the extracellular domain of EGFR or EGFR-like receptor and block ligand binding, receptor activation, and downstream signaling. C: Tyrosine kinase inhibitors compete with ATP binding sites on the intracellular tyrosine kinase catalytic domain blocking phosphorylation and subsequent downstream effects. mAb = monoclonal antibody; EGFR = epidermal growth factor receptor; HER2 =human epidermal growth factor receptor 2; MAPK = mitogen-activated protein kinase; VEGF = vascular endothelial growth factor; PI3K = phosphatidylinositol 3,45-kinase.
Paper: Emerging Treatments for Choroidal Metastases. Connie J. Chen, et al. Surv Ophthalmol. ;56(6):511-521. PMC4732700, F2
Pathway figure: A: The EGFR-dependent signaling pathway
